LKB1及其下游相关靶点信号通路示意结构图Schematic illustration of LKB1 signaling pathway and related downstream targets for cancer therapy
LKB1信号通路在非小细胞肺癌相关靶向治疗中的研究进展. , et al. Zhongguo Fei Ai Za Zhi. 2012 Jul 20;15(7):435-438. PMC6000073, 1

Possible Homo sapiens genes, matched automatically to the figure's text: MTOR, MT-CO2, LOX
